Organism: Homo sapiens
Source: UniProt keyword, keyword

Members (4):
AMDHD1, FTCD, HAL, UROC1

Category: Histidine metabolism